Reaction: D-xylotetraose (MNXM1108537) + beta-D-xylose (MNXM5071) = Xylopentaose (MNXM1137194) + H2O (WATER)
Not balanced or not checked.

The same reaction in each source database:
- SABIO-RK: H2O + Xylopentaose = beta-D-Xylose + Xylotetraose

Names: xylan 1,4-beta-xylosidase
EC numbers: 3.2.1.37 (xylan 1,4-beta-xylosidase)
Source identifiers: SABIO-RK 15311
MetaNetX MNXR194773
